Curated chemical-gene interactions, Comparative Toxicogenomics Database
Organism: Homo sapiens

The compound results in decreased activity of protein:
- METAP2 (PMID 21088277)

The compound results in decreased expression of protein:
- SIRT1 (PMID 31638783)

Interactions in context:
- the compound inhibits the reaction [Hydrogen Peroxide results in decreased expression of BCL2 protein] (PMID 31638783)
- the compound inhibits the reaction [Hydrogen Peroxide results in decreased expression of CAT protein] (PMID 31638783)
- the compound inhibits the reaction [Hydrogen Peroxide results in decreased expression of and affects the localization of FOXO3 protein] (PMID 31638783)
- the compound results in decreased expression of and affects the localization of FOXO3 protein (PMID 31638783)
- the compound inhibits the reaction [Hydrogen Peroxide results in decreased expression of SIRT1 protein] (PMID 31638783)
- the compound inhibits the reaction [Hydrogen Peroxide results in decreased expression of SOD1 protein] (PMID 31638783)
- the compound inhibits the reaction [Hydrogen Peroxide results in decreased expression of SOD2 protein] (PMID 31638783)

Effects on cell and tissue processes:
- the compound results in decreased angiogenesis, in Human Umbilical Vein Endothelial Cells (PMID 21088277)
- the compound inhibits the reaction [Hydrogen Peroxide results in increased apoptotic process], in Neurons, Cell Line, Tumor (PMID 31638783)
- the compound results in decreased cell population proliferation, in Human Umbilical Vein Endothelial Cells (PMID 21088277)
- the compound inhibits the reaction [Hydrogen Peroxide results in decreased cellular metabolic process], in Neurons, Cell Line, Tumor (PMID 31638783)
- the compound results in decreased cellular metabolic process, in Hep G2 Cells (PMID 36617552)
- the compound results in decreased cellular metabolic process, in Hepatocytes, Cell Line, Tumor (PMID 36617552)
- the compound results in increased cellular senescence, in Human Umbilical Vein Endothelial Cells (PMID 21088277)
- the compound inhibits the reaction [Hydrogen Peroxide results in increased reactive oxygen species biosynthetic process], in Neurons, Cell Line, Tumor (PMID 31638783)

Compound: nitroxoline (MeSH C005308)
